CP-640186
Rattus norvegicus, Comparative Toxicogenomics Database, MeSH C500312

CP-640186 results in decreased activity of protein:
- Acaca, Acacb (PMID 12842871)

CP-640186 results in decreased secretion of protein:
- Apob (PMID 12842871)

Effects on cell and tissue processes:
- CP-640186 results in increased positive regulation of fatty acid oxidation, in Muscles (PMID 12842871)
